Other reactions (pathway) (part 5 of 11)

ModelSEED model template for archaea, version 6. Each reaction is followed by the functional roles that bring it into a model.

dATP + D-Mannose <=> H+ + dADP + D-mannose-6-phosphate (rxn00978; conditional)
L-Glutamine + Phenylpyruvate <=> L-Phenylalanine + 2-Oxoglutaramate (rxn01001; conditional)
L-Tryptophan + Phenylpyruvate <=> L-Phenylalanine + Indolepyruvate (rxn01002; conditional)
UTP + D-Glucuronate 1-phosphate => PPi + H+ + UDPglucuronate (rxn01006; gapfilling)
L-Lysine + Carbamoylphosphate => Phosphate + H+ + L-Homocitrulline (rxn01017; conditional)
Putrescine + Carbamoylphosphate => Phosphate + H+ + N-Carbamoylputrescine (rxn01020; conditional)
O2 + 2-Oxoglutarate + Thymine => CO2 + Succinate + 5-Hydroxymethyluracil (rxn01026; conditional)
NADPH + O2 + H+ + Cholesterol => H2O + NADP + Cholesterol-5alpha,6beta-epoxide (rxn01059; gapfilling)
NADPH + O2 + H+ + Cholesterol => H2O + NADP + Cholesterol-5beta,6beta-epoxide (rxn01060; conditional)
NADPH + O2 + H+ + Cholesterol => H2O + NADP + 20alpha-Hydroxycholesterol (rxn01061; gapfilling)
L-Threonine <=> D-Threonine (rxn01070; conditional)
H2O + O2 + Aminoethanol => NH3 + H2O2 + Glycolaldehyde (rxn01072; conditional)
ATP + Glucuronate => ADP + D-Glucuronate 1-phosphate (rxn01077; gapfilling)
H+ + L-Asparagine + Hydroxylamine <=> NH3 + L-Aspartylhydroxamate (rxn01083; conditional)
O2 + 2,3-Dihydroxybenzoate => 2 H+ + 2-Carboxy-cis,cis-muconate (rxn01095; conditional)
ATP + L-Serine + 2,3-Dihydroxybenzoate => ADP + Phosphate + H+ + 2,3-Dihydroxy-N-benzoyl-L-serine (rxn01097; gapfilling)
ATP + L-Serine + 2,3-Dihydroxybenzoate => PPi + AMP + 2 H+ + 2,3-Dihydroxy-N-benzoyl-L-serine (rxn01098; gapfilling)
GTP + 3-Phosphoglycerate => GDP + 1,3-Bisphospho-D-glycerate (rxn01105; conditional)
UDP-galactose + Undecaprenylphosphate <=> UMP + alpha-D-Galactosyl-diphosphoundecaprenol (rxn01119; conditional)
H2O + O2 + Dimethylglycine => H2O2 + Formaldehyde + Sarcosine (rxn01141; conditional)
ATP + D-Arabinose => ADP + H+ + D-Arabinose5-phosphate (rxn01148; conditional)
NAD + D-Arabinose <=> NADH + H+ + D-Arabinono-1,4-lactone (rxn01149; conditional)
NADP + D-Arabinose <=> NADPH + H+ + D-Arabinono-1,4-lactone (rxn01150; conditional)
D-Arabinose <=> D-Ribulose (rxn01152; conditional)
  requires: D-Arabinose ketol-isomerase (EC 5.3.1.3)
ATP + L-Glutamate + Methanamine => ADP + Phosphate + H+ + N5-Methyl-L-glutamine (rxn01159; conditional)
H2O + O2 + 3-aci-Nitropropanoate => H2O2 + Nitrite + 3-Oxopropanoate (rxn01175; conditional)
NH3 + APS <=> Sulfate + 2 H+ + Adenosine 5'-phosphoramidate (rxn01185; conditional)
4-Hydroxy-2-ketopimelate <=> Pyruvate + 4-Oxobutanoate (rxn01202; conditional)
NAD + CoA + 4MOP <=> NADH + CO2 + Isovaleryl-CoA (rxn01207; conditional)
L-Tryptophan + DMAPP => PPi + H+ + 4-(3-Methylbut-2-enyl)-L-tryptophan (rxn01212; conditional)
H+ + 5-10-Methylenetetrahydrofolate + dCMP <=> Dihydrofolate + Deoxy-5-methylcytidylate (rxn01224; conditional)
FAD + H+ + LACT <=> FADH2 + 3-Ketolactose (rxn01229; gapfilling)
NADP + L-Sorbose <=> NADPH + H+ + 5-Dehydro-D-fructose (rxn01239; conditional)
O2 + L-Sorbose => H2O2 + 5-Dehydro-D-fructose (rxn01240; conditional)
Pyruvate + H+ + Lipoamide => CO2 + S-Acetyldihydrolipoamide (rxn01242; conditional)
2-Oxoglutarate + H+ + Lipoamide => CO2 + S-Succinyldihydrolipoamide (rxn01243; conditional)
H+ + 3-Methyl-2-oxobutanoate + Lipoamide => CO2 + S-(2-Methylpropionyl)-dihydrolipoamide (rxn01244; conditional)
H+ + 4MOP + Lipoamide => CO2 + S-(3-Methylbutanoyl)-dihydrolipoamide (rxn01245; gapfilling)
2 H2O2 + H+ + Palmitate => 3 H2O + CO2 + Pentadecanal (rxn01246; conditional)
NAD + GLCN <=> NADH + H+ + 5-Dehydrogluconate (rxn01276; conditional)
Acetyl-CoA + Neu5Ac => CoA + N-Acetyl-4-O-acetylneuraminate (rxn01318; conditional)
Acetyl-CoA + Neu5Ac => CoA + N-Acetyl-7-O-acetylneuraminate (rxn01319; conditional)
Acetyl-CoA + Neu5Ac => CoA + N-Acetyl-9-O-acetylneuraminate (rxn01320; conditional)
NADP + DHA <=> NADPH + H+ + Androstenedione (rxn01339; gapfilling)
NADPH + O2 + H+ + Androstenedione => H2O + NADP + 19-Hydroxyandrostenedione (rxn01340; gapfilling)
ITP + Sedoheptulose7-phosphate <=> H+ + IDP + Sedoheptulose 1,7-bisphosphate (rxn01348; gapfilling)
H+ + ABEE => CO2 + Aniline (rxn01356; conditional)
3-phosphoadenylylsulfate + Aniline <=> Adenosine 3-5-bisphosphate + H+ + Benzenamine sulfate (rxn01357; conditional)
O2 + 2-Oxoglutarate + Deoxyuridine => CO2 + Succinate + Uridine (rxn01369; conditional)
H2O + N(omega)-(ADP-D-ribosyl)-L-arginine <=> L-Arginine + ADPribose (rxn01376; conditional)
Acetyl-CoA + Bekanamycin => CoA + H+ + N6'-Acetylkanamycin-B (rxn01379; conditional)
H2O + N1-Acetylspermidine <=> Acetate + Spermidine (rxn01402; gapfilling)
Putrescine + Spermidine <=> 1,3-Propanediamine + Homospermidine (rxn01405; conditional)
  requires: homospermidine synthase (EC 2.5.1.44)
Carnitine <=> H2O + 4-(Trimethylammonio)but-2-enoate (rxn01410; conditional)
Putrescine + Caffeoyl-CoA => CoA + H+ + N-Caffeoylputrescine (rxn01428; conditional)
Isocitrate + Caffeoyl-CoA => CoA + 2-Caffeoylisocitrate (rxn01430; conditional)
Glyoxalate + L-Kynurenine <=> Glycine + 4-(2-Aminophenyl)-2,4-dioxobutanoate (rxn01436; conditional)
H2O + O2 + GLUM => H2O2 + H+ + Glucosaminate (rxn01440; gapfilling)
H2O + N-Sulfo-D-glucosamine <=> Sulfate + GLUM (rxn01441; conditional)
ITP + GLUM <=> H+ + IDP + D-Glucosamine phosphate (rxn01442; conditional)
dATP + GLUM <=> H+ + dADP + D-Glucosamine phosphate (rxn01443; conditional)
S-Adenosyl-L-methionine + Indolepyruvate <=> S-Adenosyl-homocysteine + H+ + (S)-beta-Methylindolepyruvate (rxn01448; conditional)
H2O + NAD + D-Galacturonate <=> NADH + 2 H+ + D-Mucic acid (rxn01456; conditional)
2-Oxoglutarate + D-3-Amino-isobutanoate <=> L-Glutamate + 3-Oxo-2-methylpropanoate (rxn01481; gapfilling)
Pyruvate + D-3-Amino-isobutanoate <=> L-Alanine + 3-Oxo-2-methylpropanoate (rxn01482; conditional)
H2O + D-fructose-1,6-bisphosphate => Phosphate + D-fructose-1-phosphate (rxn01491; gapfilling)
H2O + HMG-CoA => CoA + H+ + Meglutol (rxn01502; conditional)
Succinyl-CoA + Meglutol <=> Succinate + HMG-CoA (rxn01503; conditional)
H2O + 2 O2 + Thiamin => 2 H2O2 + H+ + Thiamin acetic acid (rxn01536; conditional)
H2O + H+ + Guanosine <=> NH3 + Xanthosine (rxn01547; conditional)
ATP + L-Glutamate + Histamine => ADP + Phosphate + H+ + N(alpha)-gamma-L-Glutamylhistamine (rxn01552; gapfilling)
ATP + L-Glutamate + Histamine => PPi + AMP + 2 H+ + N(alpha)-gamma-L-Glutamylhistamine (rxn01553; gapfilling)
D-glucose-6-phosphate + GDP-glucose <=> GDP + Trehalose 6-phosphate (rxn01561; conditional)
NADPH + O2 + H+ + Progesterone => H2O + NADP + Testosterone acetate (rxn01585; conditional)
ATP + Formate + Dihydrofolate => ADP + Phosphate + 10-Formyldihydrofolate (rxn01604; conditional)
H+ + 2-Amino-3-oxoadipate => CO2 + 5-Aminolevulinate (rxn01627; gapfilling)
Pyruvate + L-2,4-Diaminobutyrate <=> L-Alanine + L-Aspartate4-semialdehyde (rxn01645; conditional)
ATP + Farnesyldiphosphate => ADP + Farnesyl triphosphate (rxn01655; conditional)
Farnesyldiphosphate => PPi + (-)-ABA (rxn01659; gapfilling)
Farnesyldiphosphate <=> NPP (rxn01660; conditional)
D-Galactose 1-phosphate + TTP => PPi + dTDP-galactose (rxn01676; conditional)
H+ + ribose-5-phosphate + ACTN <=> Acetaldehyde + 1-Deoxy-D-altro-heptulose 7-phosphate (rxn01687; conditional)
NADPH + O2 + 19-Oxoandrostendione => H2O + NADP + Formate + Estrone (rxn01691; gapfilling)
Palmitoyl-CoA + Ecdysone => CoA + Ecdysone palmitate (rxn01708; conditional)
L-Serine + Pyrazole <=> H2O + beta-Pyrazol-1-ylalanine (rxn01711; conditional)
Feruloyl-CoA + Tyramine => CoA + H+ + N-Feruloyltyramine (rxn01718; conditional)
Acetyl-CoA + Aniline => CoA + N-Acetylarylamine (rxn01719; conditional)
UDP-glucose + Aniline <=> UDP + N-D-Glucosylarylamine (rxn01720; conditional)
NAD + Carnitine <=> NADH + H+ + 3-Dehydrocarnitine (rxn01725; conditional)
  requires: carnitine 3-dehydrogenase (EC 1.1.1.108)
Acetyl-CoA + Carnitine => CoA + O-Acetylcarnitine (rxn01726; conditional)
H+ + Carnitine => CO2 + 2-Methylcholine (rxn01728; conditional)
CoA + GTP + H+ + Itaconate => Phosphate + GDP + Itaconyl-CoA (rxn01732; conditional)
CoA + H+ + ITP + Itaconate <=> Phosphate + IDP + Itaconyl-CoA (rxn01733; conditional)
Anthranilate + Benzoyl-CoA => CoA + N-Benzoylanthranilate (rxn01774; conditional)
Acetyl-CoA + D-Tryptophan => CoA + H+ + N-Acetyl-D-tryptophan (rxn01797; conditional)
O2 + 2-Oxoglutarate + Deoxyuridine => CO2 + Succinate + Uracil + Deoxyribonolactone (rxn01801; conditional)
Citramalyl-CoA <=> H2O + Itaconyl-CoA (rxn01804; conditional)
H2O + L-Arabinono-1,5-lactone <=> H+ + L-Arabinonate (rxn01829; gapfilling)
NADPH + O2 + H+ + Cyclopentanone => H2O + NADP + 5-Valerolactone (rxn01856; conditional)
H2O + FAD + Betaine aldehyde <=> BET + FADH2 (rxn01869; gapfilling)
Glutaryl-CoA + Dihydrolipoamide <=> CoA + H+ + S-Glutaryldihydrolipoamide (rxn01873; gapfilling)
H2O + Glycerophosphocholine <=> H+ + Glycerol + Phosphocholine (rxn01886; conditional)
H2O + CMP-N-acylneuraminate <=> CMP + H+ + N-Acylneuraminate (rxn01891; conditional)
CTP + N-Acylneuraminate => PPi + H+ + CMP-N-acylneuraminate (rxn01892; conditional)
3-Oxo-delta5-steroid <=> 3-Oxo-delta4-steroid (rxn01914; conditional)
O2 + 3-Hydroxyanthranilate => H2O2 + 6-Imino-5-oxocyclohexa-1,3-dienecarboxylate (rxn01928; conditional)
S-Adenosyl-L-methionine + 3-Hydroxyanthranilate <=> S-Adenosyl-homocysteine + H+ + 3-Hydroxy-4-methylanthranilate (rxn01929; conditional)
H+ + 3-Hydroxyanthranilate => CO2 + o-Aminophenol (rxn01931; conditional)
3 O2 + 2 3-Hydroxyanthranilate => 3 H2O2 + Cinnavalininate (rxn01932; gapfilling)
UDP-glucose + 4-Hydroxymandelonitrile <=> UDP + Taxiphyllin (rxn01955; conditional)
H2O + D-Arabinono-1,4-lactone <=> H+ + D-Arabinonate (rxn01959; conditional)
O2 + D-Arabinono-1,4-lactone => H2O2 + H+ + D-erythro-Ascorbate (rxn01960; gapfilling)
NADPH + O2 + H+ + Cholesterol => H2O + NADP + 22beta-Hydroxycholesterol (rxn01965; gapfilling)
ATP + beta-Alanine + gamma-Glutamylcysteine => ADP + Phosphate + H+ + gamma-L-Glutamyl-L-cysteinyl-beta-alanine (rxn01979; conditional)
CoA + 2-Oxoglutarate + H+ + dTDP-4-acetamido-4,6-dideoxy-D-glucose <=> Acetyl-CoA + L-Glutamate + dTDP-4-oxo-6-deoxy-D-glucose (rxn01998; conditional)
NADP + Prostaglandin D2 <=> NADPH + H+ + (5Z,13E)-9alpha-Hydroxy-11,15-dioxoprosta-5,13-dienoate (rxn02018; conditional)
NADH + O2 + H+ + Orcinol => H2O + NAD + 2,3,5-Trihydroxytoluene (rxn02031; conditional)
H+ + Orsellinate => CO2 + Orcinol (rxn02032; conditional)
Acetyl-CoA + Cortisol => CoA + Cortell (rxn02036; conditional)
3-phosphoadenylylsulfate + Cortisol <=> Adenosine 3-5-bisphosphate + H+ + Cortisol 21-sulfate (rxn02037; conditional)
HCN + Cysteine <=> H+ + H2S + L-3-Cyanoalanine (rxn02041; conditional)
ITP + D-Hexose <=> IDP + D-Hexose 6-phosphate (rxn02043; conditional)
dATP + D-Hexose <=> dADP + D-Hexose 6-phosphate (rxn02044; conditional)
NADP + ACTN <=> NADPH + H+ + DTYL (rxn02049; gapfilling)
H+ + Glycolate + F- <=> H2O + HFA (rxn02050; conditional)
ATP + Sorbitol => ADP + H+ + Sorbitol 6-phosphate (rxn02057; conditional)
H2O + Sorbitol 6-phosphate => Phosphate + Sorbitol (rxn02058; conditional)
ITP + Sorbitol <=> H+ + IDP + Sorbitol 6-phosphate (rxn02059; conditional)
dATP + Sorbitol <=> H+ + dADP + Sorbitol 6-phosphate (rxn02060; conditional)
NAD + 1-Octanol <=> NADH + H+ + 1-Octanal (rxn02066; conditional)
ATP + L-Glutamate + Ethylamine => ADP + Phosphate + H+ + L-Theanine (rxn02096; conditional)
H2O + L-Theanine <=> L-Glutamate + Ethylamine (rxn02097; conditional)
L-Tryptophan + DMAPP => PPi + H+ + Dimethylallyltryptophan (rxn02109; conditional)
NAD + d-Borneol <=> NADH + H+ + D-Camphor (rxn02110; conditional)
Acetyl-CoA + H+ + Citramalate <=> Acetate + L-Citramalyl-CoA (rxn02120; conditional)
H+ + Succinyl-CoA + Citramalate <=> Succinate + Citramalyl-CoA (rxn02121; conditional)
Pyruvate + Aminomalonate <=> L-Alanine + Oxomalonate (rxn02127; conditional)
H2O + H+ + Sepiapterin <=> NH3 + Xanthopterin-B2 (rxn02131; conditional)
FAD + H+ + Sphinganine <=> Sphingoid + FADH2 (rxn02135; conditional)
Pyruvate + D-Methionine <=> L-Alanine + 4-methylthio 2-oxobutyrate (rxn02153; conditional)
D-Arabinonate <=> H2O + 2-Dehydro-3-deoxy-D-xylonate (rxn02172; conditional)
NAD + Pregnan-21-ol <=> NADH + H+ + Pregnan-21-al (rxn02179; conditional)
NADPH + H+ + Pregnan-21-al <=> NADP + Pregnan-21-ol (rxn02180; conditional)
2-Oxoglutarate + L-Norleucine <=> L-Glutamate + 2-Oxohexanoate (rxn02188; conditional)
  requires: 2-aminohexanoate transaminase (EC 2.6.1.67)
Acetyl-CoA + Gentamicin C1a => CoA + H+ + N2'-Acetylgentamicin C1a (rxn02191; conditional)
Acetyl-CoA + Chloramphenicol => CoA + Chloramphenicol 3-acetate (rxn02199; conditional)
Isonocardicin A <=> Nocardicin A (rxn02206; conditional)
NAD + (R)-1,2-Propanediol <=> NADH + H+ + D-Lactaldehyde (rxn02209; conditional)
  requires: Lactaldehyde reductase (EC 1.1.1.77)
2-Dehydro-3-deoxy-D-fuconate <=> Pyruvate + D-Lactaldehyde (rxn02210; conditional)
NAD + GSH + D-Lactaldehyde <=> NADH + H+ + (R)-S-Lactoylglutathione (rxn02211; gapfilling)
UDP-glucose + H+ + Indoleacetate <=> UDP + Indole-3-acetyl-beta-1-D-glucose (rxn02220; conditional)
ATP + L-Lysine + Indoleacetate => ADP + Phosphate + H+ + N6-[(Indol-3-yl)acetyl]-L-lysine (rxn02221; conditional)
Uracil + O-Acetyl-L-serine <=> Acetate + H+ + Willardiine (rxn02245; conditional)
3-phosphoadenylylsulfate + Renilla luciferin <=> Adenosine 3-5-bisphosphate + H+ + Luciferyl sulfate (rxn02249; conditional)
Dihydrolipoamide + 2-Methylbutyryl-CoA <=> CoA + S-(2-Methylbutanoyl)-dihydrolipoamide (rxn02271; gapfilling)
H2O + O2 + 2,5-Dihydroxypyridine => Formate + 2 H+ + Maleamate (rxn02293; conditional)
2-Oxoglutarate + L-Diiodotyrosine <=> L-Glutamate + 3,5-Diiodo-4-hydroxyphenylpyruvate (rxn02294; conditional)
H2O + N2,6-Disulfo-D-glucosamine <=> Sulfate + H+ + N-Sulfo-D-glucosamine (rxn02301; conditional)
2-Oxoglutarate + (S)-3-Hydroxybutanoate <=> Acetoacetate + (R)-2-Hydroxyglutarate (rxn02306; conditional)
O2 + Pyrogallol => 2 H+ + 4-Oxalocrotonate (rxn02323; conditional)
2-Oxoglutarate + Ornithine <=> L-Glutamate + 2-Oxo-5-aminovalerate (rxn02325; conditional)
ATP + Nucleoside 5'-phosphate => AMP + H+ + 5'-Phosphonucleoside 3'-diphosphate (rxn02333; conditional)
UDP-glucose + H+ + Flavonol <=> UDP + Flavonol 3-O-D-glucoside (rxn02340; conditional)
1,3-Propanediamine + S-Adenosylmethioninamine <=> H+ + 5-Methylthioadenosine + Bis(3-aminopropyl)amine (rxn02343; conditional)
UDP-glucose + H+ + Gallate <=> UDP + beta-Glucogallin (rxn02361; conditional)
GTP + alpha-D-Hexose 1-phosphate => PPi + H+ + GDPhexose (rxn02378; conditional)
alpha-D-Hexose 1-phosphate <=> alpha-D-Hexose 6-phosphate (rxn02379; conditional)
NADPH + O2 + H+ + 17alpha-Hydroxyprogesterone => H2O + NADP + 21-Deoxycortisol (rxn02387; gapfilling)
NAD + (R)-3-(4-Hydroxyphenyl)lactate <=> NADH + H+ + p-hydroxyphenylpyruvate (rxn02393; conditional)
NADP + (R)-3-(4-Hydroxyphenyl)lactate <=> NADPH + H+ + p-hydroxyphenylpyruvate (rxn02395; conditional)
N,N-Dimethylaniline N-oxide <=> Formaldehyde + N-Methylaniline (rxn02399; conditional)
H2O + 3-Hydroxyisobutyryl-CoA => CoA + 2 H+ + 3-Hydroxyisobutyrate (rxn02406; conditional)
4-(2-Aminophenyl)-2,4-dioxobutanoate <=> H2O + H+ + Kynurenate (rxn02467; gapfilling)
H2O + trans-2'-Carboxybenzalpyruvate <=> Pyruvate + o-Formylbenzoic acid (rxn02481; conditional)
H2O + GA2 <=> N-Acetyl-D-chondrosamine + LacCer (rxn02495; conditional)
H2O + NAD + 3alpha,7alpha,12alpha-Trihydroxy-5beta-cholestan-26-al <=> NADH + 2 H+ + 3alpha,7alpha,12alpha-Trihydroxy-5beta-cholestanate (rxn02505; conditional)
Oxidized dithiothreitol + 3-Hydroxy-vitamin K <=> Dithiothreitol + Vitamin K1 oxide (rxn02510; conditional)
H2O + Bromochloromethane <=> Formaldehyde + 2 H+ + Cl- + HBr (rxn02515; conditional)
H+ + Propynoate + PQQH2 <=> H2O + Pyrroloquinoline-quinone + 2-Propyn-1-al (rxn02520; conditional)
O2 + Gallate => H2O + H+ + 2-Pyrone-4,6-dicarboxylate (rxn02532; conditional)
O2 + Gallate => 2 H+ + 4-Carboxy-2-hydroxyhexa-2,4-dienedioate (rxn02533; conditional)
Methanol + Gallate <=> H2O + 3-O-Methylgallate (rxn02534; gapfilling)
H+ + 6-Methylsalicylate => CO2 + m-Cresol (rxn02546; conditional)
NADPH + O2 + H+ + p-Cresol => H2O + NADP + 3-Methylcatechol (rxn02547; gapfilling)
O-Acetyl-L-serine + Selenide <=> Acetate + H+ + Selenocysteine (rxn02571; conditional)
Acetyl-CoA + Imidazole => CoA + N-Acetylimidazole (rxn02585; conditional)
S-Adenosyl-L-methionine + Licodione <=> S-Adenosyl-homocysteine + H+ + 2'-O-Methyllicodione (rxn02587; conditional)
H2O + Testololactone <=> H+ + Testolate (rxn02603; conditional)
Acetyl-CoA + Cysteamine => CoA + S-Acetylthioethanolamine (rxn02607; conditional)
3-phosphoadenylylsulfate + Psychosine <=> Adenosine 3-5-bisphosphate + H+ + Psychosine sulfate (rxn02628; conditional)
H2O + Triacetate lactone <=> Triacetate (rxn02630; conditional)
2 S-Adenosyl-L-methionine + Desmosterol <=> 2 S-Adenosyl-homocysteine + 2 H+ + Stigmasterol (rxn02644; gapfilling)
Feruloyl-CoA + Mucic acid => CoA + O-Feruloylgalactarate (rxn02646; conditional)
PPi + H+ + Trichodiene <=> NPP (rxn02658; gapfilling)
H+ + L-2-Amino-acetoacetate => CO2 + Aminoacetone (rxn02666; spontaneous)
  requires: NADP-dependent 3-hydroxy acid dehydrogenase YdfG (EC 1.1.1.381)
Carnitine + Octanoyl-CoA => CoA + L-Octanoylcarnitine (rxn02681; conditional)
Acetone + Pyruvate oxime <=> Pyruvate + Acetoxime (rxn02691; conditional)
H2O + 2 NAD + dTDP-galactose <=> 2 NADH + 3 H+ + dTDP-D-galacturonate (rxn02708; conditional)
Gluconolactone + Sinapoyl-CoA => CoA + O-Sinapoylglucarolactone (rxn02723; conditional)
UDP-glucosamine <=> UDP-galactosamine (rxn02737; conditional)
  requires: UDP-glucosamine 4-epimerase (EC 5.1.3.16)
Acetyl-CoA + H+ + Glutaconic acid <=> Acetate + Glutaconyl-1-CoA (rxn02740; conditional)
H2O + O2 + N1-Acetylspermine => H2O2 + N1-Acetylspermidine + 3-Aminopropanal (rxn02752; conditional)
3-phosphoadenylylsulfate + Phenolic steroid <=> Adenosine 3-5-bisphosphate + H+ + Steroid O-sulfate (rxn02773; conditional)
2-Oxoglutarate + T3 <=> L-Glutamate + 3,5,3'-Triiodothyropyruvate (rxn02778; conditional)
NADH + O2 + H+ + 2-Biphenylol => H2O + NAD + 3-Phenylcatechol (rxn02786; conditional)
FADH2 + Chenodiol <=> H2O + FAD + H+ + Lithocholate (rxn02797; conditional)
3-phosphoadenylylsulfate + Taurolithocholate <=> Adenosine 3-5-bisphosphate + H+ + Taurolithocholate sulfate (rxn02801; conditional)
Palmitoyl-CoA + Mucus glycoprotein => CoA + O-Palmitoylglycoprotein (rxn02824; conditional)
Acetyl-CoA + N-Hydroxyarylamine => CoA + N-Acetoxyarylamine (rxn02825; conditional)
2-Oxoglutarate + 6-Acetamido-3-aminohexanoate <=> L-Glutamate + 6-Acetamido-3-oxohexanoate (rxn02829; conditional)
O2 + 2-Dehydro-D-glucose => H2O2 + 2-Dehydro-D-glucono-1,5-lactone (rxn02841; gapfilling)
Acetyl-CoA + H+ + 5-Hydroxypentanoate <=> Acetate + 5-Hydroxypentanoyl-CoA (rxn02848; conditional)
FAD + H+ + 3-Dehydrosphinganine <=> FADH2 + 3-Ketosphingosine (rxn02863; gapfilling)
Dihydrolipoamide + Isovaleryl-CoA <=> CoA + S-(3-Methylbutanoyl)-dihydrolipoamide (rxn02867; gapfilling)
H2O + 2-Oxohept-3-enedioate <=> 4-Hydroxy-2-ketopimelate (rxn02882; conditional)
NAD + Lithocholate <=> NADH + H+ + 3-Oxo-5beta-cholanate (rxn02890; conditional)
Homocysteine + Dimethylsulfonioacetate <=> L-Methionine + H+ + S-Methylthioglycolate (rxn02901; conditional)
DOC <=> 20-Hydroxy-3-oxopregn-4-en-21-al (rxn02907; conditional)
UDP-glucose + Glycoprotein D-mannose <=> H+ + UMP + Glycoprotein 6-(D-glucose-1-phospho)-D-mannose (rxn02918; conditional)
H2O + Glycoprotein 6-(D-glucose-1-phospho)-D-mannose <=> H+ + Glucose-1-phosphate + Glycoprotein D-mannose (rxn02919; conditional)
N-Acetyl-D-chondrosamine + Trihexosylceramide <=> H2O + Globoside (rxn02922; conditional)
Oxalyl-CoA + L-2,3-Diaminopropionate => CoA + H+ + N3-Oxalyl-L-2,3-diaminopropanoate (rxn02940; conditional)
3-phosphoadenylylsulfate + L-Tyrosine methyl ester <=> Adenosine 3-5-bisphosphate + H+ + L-Tyrosine methyl ester 4-sulfate (rxn02941; conditional)
2-Oxoglutarate + D-4-Hydroxyphenylglycine <=> L-Glutamate + 4-Hydroxybenzoylformate (rxn02956; conditional)
ATP + Deoxy-5-methylcytidylate => ADP + 5-Methyldeoxycytidine diphosphate (rxn02957; conditional)
NADPH + O2 + H+ + (Z)-4-Hydroxyphenylacetaldehyde-oxime => 2 H2O + NADP + 4-Hydroxymandelonitrile (rxn02998; conditional)
L-Inositol + Indole-3-acetyl-beta-1-D-glucoside <=> D-Glucose + Indole-3-acetyl-myo-inositol (rxn03009; conditional)
UDP-galactose + Indole-3-acetyl-myo-inositol <=> UDP + 5-O-(Indol-3-ylacetyl-myo-inositol) D-galactoside (rxn03010; conditional)
UDP-L-arabinose + Indole-3-acetyl-myo-inositol <=> UDP + Indol-3-ylacetyl-myo-inositol L-arabinoside (rxn03011; conditional)
2-Oxoglutarate + S-(4-Bromophenyl)-L-cysteine <=> L-Glutamate + S-(4-Bromophenyl)-mercaptopyruvate (rxn03013; conditional)
Malonyl-CoA + Flavonol 3-O-D-glucoside => CoA + Flavonol 3-O-(6-O-malonyl-beta-D-glucoside) (rxn03027; conditional)
2-Oxoglutarate + dTDP-4-amino-4,6-dideoxy-D-galactose <=> L-Glutamate + dTDP-4-oxo-6-deoxy-D-glucose (rxn03066; conditional)
  requires: dTDP-4-amino-4,6-dideoxygalactose transaminase (EC 2.6.1.59)
3-phosphoadenylylsulfate + UDP-N-acetyl-D-galactosamine 4-sulfate <=> Adenosine 3-5-bisphosphate + H+ + UDP-N-acetyl-D-galactosamine 4,6-bissulfate (rxn03088; conditional)
4-Carboxy-2-oxo-3-hexenedioate <=> 4-Carboxy-2-hydroxyhexa-2,4-dienedioate (rxn03092; conditional)
NAD + 3beta-Hydroxy-4beta-methyl-5alpha-cholest-7-ene-4alpha-carboxylate => NADH + CO2 + 4alpha-Methyl-5alpha-cholest-7-en-3-one (rxn03093; conditional)
UDP-galactose + N-Acetyl-beta-D-glucosaminyl-glycopeptide <=> UDP + beta-D-Galactosyl-1,4-N-acetyl-beta-D-glucosaminylglycopeptide (rxn03100; conditional)
beta-Glucogallin + 1,2,3,6-Tetrakis-O-galloyl-beta-D-glucose <=> D-Glucose + H+ + Pentagalloyl-beta-D-glucose (rxn03101; conditional)
H2O + NAD + 3alpha,7alpha-Dihydroxy-5beta-cholestan-26-al <=> NADH + 2 H+ + 3alpha,7alpha-Dihydroxy-5beta-cholestanate (rxn03106; conditional)
ATP + CoA + 3alpha,7alpha-Dihydroxy-5beta-cholestanate => PPi + AMP + 3alpha,7alpha-Dihydroxy-5beta-cholestanoyl-CoA (rxn03107; conditional)
O2 + Methane + MPTP => Methanol + 1-Methyl-4-phenyl-1,2,3,6-tetrahydropyridine N-oxide (rxn03117; gapfilling)
UDP-galactose + N-Acetyllactosamine <=> UDP + alpha-D-Galactosyl-1,3-beta-D-galactosyl-1,4-N-acetyl-D-glucosamine (rxn03123; conditional)
FAD + H+ + 3alpha,7alpha-Dihydroxy-5beta-cholestanoyl-CoA <=> FADH2 + 3alpha,7alpha-Dihydroxy-5beta-cholest-24-enoyl-CoA (rxn03129; conditional)
GDP-L-fucose + 1,3-beta-D-Galactosyl-N-acetyl-D-glucosaminyl-R <=> GDP + 1,3-beta-D-Galactosyl-(alpha-1,4-L-fucosyl)-N-acetyl-D-glucosaminyl- R (rxn03132; conditional)
NAD + (5Z)-(15S)-11alpha-Hydroxy-9,15-dioxoprostanoate <=> NADH + H+ + (5Z,13E)-11alpha-Hydroxy-9,15-dioxoprost-13-enoate (rxn03133; conditional)
NADP + (5Z)-(15S)-11alpha-Hydroxy-9,15-dioxoprostanoate <=> NADPH + H+ + (5Z,13E)-11alpha-Hydroxy-9,15-dioxoprost-13-enoate (rxn03134; conditional)
ATP + CoA + 3alpha,7alpha,12alpha-Trihydroxy-5beta-cholestanate => PPi + AMP + 3alpha,7alpha,12alpha-Trihydroxy-5beta-cholestanoyl-CoA (rxn03145; conditional)
FAD + H+ + 3alpha,7alpha,12alpha-Trihydroxy-5beta-cholestanoyl-CoA <=> FADH2 + 3alpha,7alpha,12alpha-Trihydroxy-5beta-cholest-24-enoyl-CoA (rxn03148; conditional)
UDP-galactose + beta-D-Galactosyl-beta-1,4-N-acetyl-D-glucosaminylglycopeptide <=> UDP + alpha-D-Galactosyl-1,3-D-galactosylbeta-1,4-N-acetyglucosaminyl- glycopeptide (rxn03158; gapfilling)
UDP-galactose + Ceramidetrihexoside <=> UDP + Lc4Cer (rxn03162; conditional)
CMP-N-acetylneuraminate + alpha-N-Acetylneuraminyl-2,3-beta-D-galactosyl-1,3-N-acetyl-D- galactosaminyl-R <=> CMP + H+ + alpha-N-Acetylneuraminyl-2,3-beta-D-galactose-1,3-(alpha-N- acetylneuraminyl-2,6)-N-acetyl-D-galactosaminyl-R (rxn03170; conditional)
CMP-N-acetylneuraminate + GD1a <=> CMP + H+ + GT1b (rxn03185; conditional)
UDP-N-acetylglucosamine + 6-(2-[N-Acetyl-beta-D-glucosaminyl]-alpha-D-mannosyl)-beta-D- mannosyl-R <=> UDP + 6-(2,6-Bis[N-acetyl-beta-D-glucosaminyl]-alpha-D-mannosyl)-beta-D- mannosyl-R (rxn03187; conditional)
2 H+ + 3 Malonyl-CoA + 3-Hydroxybenzoyl-CoA => 4 CoA + 3 CO2 + 2,3',4,6-Tetrahydroxybenzophenone (rxn03223; conditional)
S-Adenosyl-L-methionine + 6-O-Methylnorlaudanosoline <=> S-Adenosyl-homocysteine + H+ + Nororientaline (rxn03227; conditional)
L-Lysine 1,6-lactam <=> D-2-Amino-hexano-6-lactam (rxn03238; conditional)
H2O + 3-Ketolactose <=> beta-D-Glucose + 3-Keto-beta-D-galactose (rxn03273; conditional)
H2O + Cholesterol-5beta,6beta-epoxide <=> 3beta,5alpha,6beta-Cholestanetriol (rxn03278; conditional)
H2O + Cholesterol-5alpha,6beta-epoxide <=> 3beta,5alpha,6beta-Cholestanetriol (rxn03279; gapfilling)
Propionyl-CoA + Chenodeoxyglycocholoyl-CoA => CoA + 3alpha,7alpha-Dihydroxy-5beta-24-oxocholestanoyl-CoA (rxn03288; gapfilling)
NADPH + O2 + H+ + 17alpha,21-Dihydroxypregnenolone => H2O + NADP + 11beta,17alpha,21-Trihydroxypregnenolone (rxn03318; gapfilling)
NADPH + O2 + H+ + 20alpha-Hydroxycholesterol => H2O + NADP + 20alpha,22beta-Dihydroxycholesterol (rxn03321; gapfilling)
NADPH + O2 + H+ + 22beta-Hydroxycholesterol => H2O + NADP + 20alpha,22beta-Dihydroxycholesterol (rxn03322; gapfilling)
S + Hercynine <=> Ergothioneine (rxn03332; gapfilling)
O2 + Quinoline-3,4-diol => CO + Formylanthranilate (rxn03364; conditional)
H2O + Selenocystathionine <=> NH3 + 2-Oxobutyrate + Selenocysteine (rxn03374; conditional)
H2O + Se-Adenosylselenohomocysteine <=> Adenosine + Selenohomocysteine (rxn03378; conditional)
L-Serine + Selenohomocysteine <=> H2O + Selenocystathionine (rxn03380; conditional)
Selenocysteine + O-Acetylhomoserine <=> Acetate + H+ + Selenocystathionine (rxn03382; conditional)
S-Adenosyl-L-methionine + 2-Hexaprenyl-6-hydroxyphenol <=> S-Adenosyl-homocysteine + H+ + 2-Hexaprenyl-6-methoxyphenol (rxn03389; conditional)
Isochorismate + Succinatesemialdehyde-thiamindiphosphateanion <=> Pyruvate + TPP + SHCHC (rxn03398; gapfilling)
UDP-N-acetylglucosamine + N-acetylmuramoyl-L-alanyl-D-glutamyl-L-lysyl-D-alanyl-D-alanine-diphosphoundecaprenol <=> UDP + Undecaprenyl-diphospho-N-acetylmuramoyl-(N-acetylglucosamine)-L-alanyl-D-glutamyl-L-lysyl-D-alanyl-D-alanine (rxn03405; gapfilling)
PQQH2 + 2-Propyn-1-al <=> Pyrroloquinoline-quinone + NA 1986 (rxn03431; conditional)
D-Glucose + Tyrosol <=> H2O + Salidroside (rxn03444; gapfilling)
Dimethylallyltryptophan <=> H2O + Elymoclavine (rxn03448; gapfilling)
CoA + CO2 + 3-Ketosphingosine <=> L-Serine + H+ + (2E)-Hexadecenoyl-CoA (rxn03457; gapfilling)
CMP-N-acetylneuraminate + GT1a <=> CMP + H+ + GQ1 (rxn03463; conditional)
CMP-N-acetylneuraminate + GT1b <=> CMP + H+ + GQ1 (rxn03464; conditional)
Neu5Ac + GT1b <=> H2O + GQ1 (rxn03465; conditional)
H2O + GT1b <=> Neu5Ac + GD1b (rxn03467; conditional)
2 H2O + 2 H+ + Methylenediurea => CO2 + 2 NH3 + N-(Hydroxymethyl)urea (rxn03505; conditional)
H2O + N-(Aminomethyl)urea <=> NH3 + N-(Hydroxymethyl)urea (rxn03508; conditional)
NADH + O2 + Vanillin => H2O + NAD + Vanillate (rxn03585; conditional)
H2O + 2-Oxohex-trans-4-enoate <=> 4-Hydroxy-2-oxohexanoate (rxn03609; conditional)
NAD + Formaldehyde + Mycothiol <=> NADH + H+ + S-Formylmycothiol (rxn03618; conditional)
O2 + L-Tryptophan => H2O2 + H+ + alpha,beta-Didehydrotryptophan (rxn03627; conditional)
Cytochrome c2+ + Fe+3 <=> Cytochrome c3+ + Fe+2 (rxn03628; conditional)
NADH + O2 + 2 H+ + Myristoyl-CoA => 2 H2O + NAD + (11E)-Tetradecenoyl-CoA (rxn03631; conditional)
NADH + O2 + 2 H+ + Myristoyl-CoA => 2 H2O + NAD + (11Z)-Tetradecenoyl-CoA (rxn03632; conditional)
Phosphate + Lacto-N-biose <=> N-Acetyl-D-glucosamine + D-Galactose 1-phosphate (rxn03634; conditional)
H+ + Glycerol-3-phosphate + ADPglucose <=> ADP + 2-(beta-D-Glucosyl)-sn-glycerol 3-phosphate (rxn03635; conditional)
Propionyl-CoA + 4,8,12-Trimethyltridecanoyl-CoA => CoA + 3-Oxopristanoyl-CoA (rxn03636; conditional)
3 H+ + 3 Malonyl-CoA + Isovaleryl-CoA => 4 CoA + 3 CO2 + 3-Methyl-1-(2,4,6-trihydroxyphenyl)butan-1-one (rxn03637; conditional)
4-Methylaminobutanal <=> H2O + 1-Methylpyrrolinium (rxn03640; gapfilling)
NADH + O2 + H+ + 1-Phenylethanol => 2 H2O + NAD + Acetophenone (rxn03726; gapfilling)
NAD + L-Glutamine + L-Inositol <=> NADH + H+ + 2-Oxoglutaramate + scyllo-Inosamine (rxn03802; gapfilling)
dTDP-4-oxo-6-deoxy-D-glucose <=> H2O + dTDP-3,4-dioxo-2,6-dideoxy-D-glucose (rxn03807; conditional)
S-Adenosyl-L-methionine + dTDP-4-oxo-2,6-dideoxy-L-glucose <=> S-Adenosyl-homocysteine + H+ + dTDP-4-oxo-3-methyl-2,6-dideoxy-beta-L-glucose (rxn03817; gapfilling)
2 H2O + ATP + NAD + CoA + FAD + Melilotate => NADH + PPi + AMP + Acetyl-CoA + 2 H+ + SALC + FADH2 (rxn03826; gapfilling)
H2O + H+ + Biuret => CO2 + NH3 + Urea (rxn03848; conditional)
NADP + 3-Hydroxybutanoyl-CoA <=> NADPH + 2 H+ + Acetoacetyl-CoA (rxn03861; conditional)
CMP-N-acetylneuraminate + beta-D-Galactosyl-1,4-N-acetyl-D-glucosaminyl-glycoprotein <=> CMP + H+ + alpha-N-Acetylneuraminyl-2,6-beta-D-galactosyl-1,4-N-acetyl-D- glucosaminyl-glycoprotein (rxn03862; conditional)
H2O + H+ + Crotonyl-CoA <=> 3-Hydroxybutanoyl-CoA (rxn03874; conditional)
Undecaprenylphosphate + UDP-N-acetylmuramoyl-L-alanyl-D-glutamyl-L-lysyl-D-alanyl-D-alanine <=> UMP + N-acetylmuramoyl-L-alanyl-D-glutamyl-L-lysyl-D-alanyl-D-alanine-diphosphoundecaprenol (rxn03902; gapfilling)
UDP-N-acetyl-D-galactosamine + Trihexosylceramide <=> UDP + Globoside (rxn03905; conditional)
NAD + Isoamyl alcohol <=> NADH + H+ + 3-Methylbutanal (rxn03955; conditional)
NADP + Isoamyl alcohol <=> NADPH + H+ + 3-Methylbutanal (rxn03956; conditional)
O2 + Adenosine => H2O2 + 5'-Dehydroadenosine (rxn03966; conditional)
NADP + Reduced riboflavin <=> NADPH + 2 H+ + Riboflavin (rxn03976; conditional)
  requires: NAD(P)H-flavin reductase (EC 1.5.1.41) (EC 1.16.1.3)
NADP + Acetoacetate + CoM => NADPH + CO2 + 2-Oxopropyl-CoM (rxn03979; conditional)
O2 + 2-Oxoglutarate + Phytanoyl-CoA => CO2 + Succinate + 2-Hydroxyphytanoyl-CoA (rxn03988; conditional)
NADPH + O2 + H+ + Quinine => H2O + NADP + 3-Hydroxyquinine (rxn03992; conditional)
NADH + O2 + H+ + Propene => H2O + NAD + (R)-1,2-Epoxypropane (rxn03994; conditional)
NADH + O2 + H+ + Propene => H2O + NAD + (S)-1,2-Epoxypropane (rxn03995; conditional)
NADH + O2 + H+ + 4beta-Hydroxymethyl-4alpha-methyl-5alpha-cholest-7-en-3beta-ol => 2 H2O + NAD + 3beta-Hydroxy-4beta-methyl-5alpha-cholest-7-ene-4alpha-carbaldehyde (rxn03998; conditional)
2 H2O + ATP + CO2 + Acetone => 2 Phosphate + AMP + 4 H+ + Acetoacetate (rxn04000; conditional)
NADPH + O2 + H+ + 4beta-Hydroxymethyl-4alpha-methyl-5alpha-cholest-7-en-3beta-ol => 2 H2O + NADP + 3beta-Hydroxy-4beta-methyl-5alpha-cholest-7-ene-4alpha-carbaldehyde (rxn04002; conditional)
NADPH + O2 + 3beta-Hydroxy-4beta-methyl-5alpha-cholest-7-ene-4alpha-carbaldehyde => H2O + NADP + 3beta-Hydroxy-4beta-methyl-5alpha-cholest-7-ene-4alpha-carboxylate (rxn04003; conditional)